Lipopolysaccharide biosynthesis in Chlorobium phaeobacteroides (strain DSM 266 / SMG 266 / 2430)

Class: Bacterial outer membrane biogenesis

Member: 3-deoxy-manno-octulosonate cytidylyltransferase, gene kdsB (Cpha266_2079), UniProt A1BI64, EC 2.7.7.38
  3-deoxy-alpha-D-manno-oct-2-ulosonate + CTP = CMP-3-deoxy-beta-D-manno-octulosonate + diphosphate [RHEA:23448]
  Location: Cytoplasm
  Evidence for the pathway: by sequence model
